bisphenol AF
Gallus gallus, Comparative Toxicogenomics Database, MeSH C583074

Bisphenol AF results in increased expression of mRNA:
- APOV1, CPT1A, CTSD, CYP7A1, POLB, SCD, VTG2 (PMID 35138540)
- CYP1A4, CYP3A7, LEAP2, RPL4 (PMID 33465250)
- CYP3A5 (PMID 33730607)

Bisphenol AF results in decreased expression of mRNA:
- AOC1, CPT1A, FOXA1, GADD45A, IGF1, LSS, POLB, SCD, TP63, VTG2 (PMID 33465250)

Interactions in context:
- bisphenol AF binds to and affects the activity of AR protein (PMID 33049310)
- bisphenol AF binds to and results in increased activity of ESR1 protein (PMID 33049310)

Effects on cell and tissue processes:
- bisphenol AF affects embryo development, in Embryo, Nonmammalian (PMID 33730607)
- [bisphenol AF affects embryo development] which affects gallbladder development, in Embryo, Nonmammalian, Gallbladder (PMID 33730607)
- bisphenol AF results in decreased male somatic sex determination, in Embryo, Nonmammalian, Testis (PMID 33010167)
- bisphenol AF results in increased negative regulation of ATP biosynthetic process, in Hepatocytes, Cell Line, Tumor, Spheroids, Cellular (PMID 35138540)
